Caption: O-GlcNAcylation and oncogenic transcription factors. Several transcription factors have been described to be O-GlcNAcylated by the O-GlcNAc-transferase (OGT) among which some that are involved in tumorigenesis. The proto-oncogene MYC has been shown to be O-GlcNAcylated on Thr58. This site is normally phosphorylated by GSK3β in response to MYC phosphorylation on Ser62 resulting in MYC degradation. Proper experimental evidences demonstrating that O-GlcNAcylation promotes MYC stability and pro-oncogenic activities remain to be described. NF-κB signaling is known to be promoted by O-GlcNAcylation. First, the IKKβ kinase responsible for NF-κB activation has been shown to be to O-GlcNAcylated on Ser733. In a p53-null context, it was associated with pro-oncogenic activity in a model of colitis-associated cancer. Second, NF-κB itself is also O-GlcNAcylated at Thr322 and Thr352 in presence of high glucose concentration. In pancreatic cancer cells, Thr322 and Thr352 O-GlcNAcylation were shown to be involved in cell anchorage in vitro. In breast and prostatic cancer cells, OGT controls the expression of FOXM1, a pro-oncogenic transcriptional factor. However, FOXM1, itself, is not O-GlcNAcylated. Through an unknown substrate and mechanism, OGT prevents FOXM1 degradation and thus promotes tumor development in breast cancer and metastasis in prostate cancer. β-Catenin, involved in cell adherent junctions, is also central to the Wnt/β-catenin pathway as a transcription factor in complex notably with LEF/TCF co-factors. Once activated, β-catenin promotes tumorigenesis, especially colorectal and liver cancers. Increased O-GlcNAcylation levels of β-catenin have been observed in colon carcinoma cells. Furthermore, interaction of OGT with β-catenin is stimulated during serum-induced proliferation in HeLa cells. These observations support a positive role of O-GlcNAc-modified β-catenin in cell proliferation. The well known tumor suppressor p53 is O-GlcNAcylated at Ser149 which prevents the phosphorylation at Thr155 by the COP9 signalosome. This results in an inhibition of p53 degradation. O-GlcNAcylation of p53 promotes p53 stability and thus its tumor suppressor activity in physiological context. In case of pro-oncogenic p53 mutants, O-GlcNAc-mediated stability of p53 may favor pro-oncogenic processes. This hypothesis has not been addressed experimentally yet.
Paper: O-GlcNAcylation: A New Cancer Hallmark?. Yann Fardini, et al. Front Endocrinol (Lausanne). 2013;4:99. PMC3740238, F3
Pathway figure: O-GlcNAcylation and oncogenic transcription factors
